Glycerophospholipid metabolism in Psychrobacter cryohalolentis (strain ATCC BAA-1226 / DSM 17306 / VKM B-2378 / K5)

Class: Membrane lipid metabolism

Member: Glycerol-3-phosphate dehydrogenase [NAD(P)+], gene gpsA (Pcryo_1096), UniProt Q1QBS6, EC 1.1.1.94
  dihydroxyacetone phosphate + NADH + H(+) => sn-glycerol 3-phosphate + NAD(+) [RHEA:11092]
  dihydroxyacetone phosphate + NADPH + H(+) => sn-glycerol 3-phosphate + NADP(+) [RHEA:11096]
  Location: Cytoplasm
  Evidence for the pathway: by sequence model
